Pathway figure: Genes uniquely modulated in Fam13a−/− mice are involved in carbohydrate, lipid metabolism, and molecular transport network
Paper: Transcriptomic Analysis of Lung Tissue from Cigarette Smoke–Induced Emphysema Murine Models and Human Chronic Obstructive Pulmonary Disease Show Shared and Distinct Pathways. Jeong H. Yun, et al. Am J Respir Cell Mol Biol. 2017 Jul;57(1):47-58. PMC5516276, F4
Text mining of the figure suggests these Homo sapiens genes: TES, SLC30A7, TMPRSS4, DAP3, ITGB5, MRPL12, DPYSL2, CD177, PECAM1, MRPL9, CSF1, PDGFRB, MEN1, CTSK, ZNF521, WNT3A, MEIS1, ANTXR1

Caption: Genes uniquely modulated in Fam13a−/− mice are involved in carbohydrate, lipid metabolism, and molecular transport network. Red color indicates up-regulation; green indicates down-regulation. Network diagram was generated using the Ingenuity Pathway Analysis software.
